Organism: Mycobacterium abscessus ATCC 19977
Source: RegPrecise 3
Regulator type: RNA regulatory element
Size: 2 genes in 1 operons
Method: comparative genomics reconstruction; positions are relative to the first gene's start codon

Regulated operons:
Operon rplJ-rplL
  Element: GTAACCTAATCCAGC... at -235 (score 16.7)
  rplJ (MAB_3877c): LSU ribosomal protein L10p (P0)
  rplL (MAB_3876c): LSU ribosomal protein L7/L12 (P1/P2)

Regulon: L10_leader regulon
Biological process: Ribosome biogenesis
Regulator family: RF00557
Regulog: L10_leader - Mycobacteriaceae
